13 reactions in ModelSEED biochemistry, ordered through shared intermediates.

1. NADPH + O2 + L-Tyrosine => H2O + NADP + N-Hydroxy-L-tyrosine
  L-tyrosine,NADPH:oxygen oxidoreductase (N-hydroxylating), rxn00523; EC 1.14.13.41
2. NADPH + O2 + H+ + N-Hydroxy-L-tyrosine => H2O + NADP + N,N-Dihydroxy-L-tyrosine
  N-hydroxy-L-tyrosine,NADPH:oxygen oxidoreductase (N-hydroxylating), rxn03082; EC 1.14.13.41
3. H+ + N,N-Dihydroxy-L-tyrosine => H2O + CO2 + (Z)-4-Hydroxyphenylacetaldehyde-oxime
  R07190, rxn04971; EC 1.14.13.41
4. NADPH + O2 + H+ + (Z)-4-Hydroxyphenylacetaldehyde-oxime => 2 H2O + NADP + 4-Hydroxymandelonitrile
  R04306, rxn02998
5. UDP-glucose + (S)-4-Hydroxymandelonitrile <=> UDP + H+ + Taxiphyllin
  UDPglucose:4-hydroxymandelonitrile glucosyltransferase, rxn15358; EC 2.4.1.178; dG'0 -2.0 +/- 0.6 kcal/mol (eQuilibrator)
6. (S)-4-Hydroxymandelonitrile + UDP-GLUCOSE <=> UDP + H+ + Taxiphyllin
  UDP-glucose:4-hydroxymandelonitrile glucosyltransferase, rxn17544; EC 2.4.1.178; dG'0 -2.6 +/- 0.5 kcal/mol (eQuilibrator)
7. UDP-glucose + (R)-4-hydroxymandelonitrile <=> UDP + H+ + Taxiphyllin
  unnamed reaction, rxn43840; EC 2.4.1.178; dG'0 -2.0 +/- 0.6 kcal/mol (eQuilibrator)
8. O2 + L-Tyrosine + Reduced flavin <=> H2O + 2 H+ + N-Hydroxy-L-tyrosine + Flavin
  CYP79A1, rxn46704
9. O2 + N-Hydroxy-L-tyrosine + Reduced flavin <=> H2O + H+ + N,N-Dihydroxy-L-tyrosine + Flavin
  CYP79A1, rxn45438
10. H+ + N,N-Dihydroxy-L-tyrosine => H2O + CO2 + (E)-4-Hydroxyphenylacetaldehyde-oxime
  CYP79A1, rxn46615
11. (E)-4-Hydroxyphenylacetaldehyde-oxime <=> (Z)-4-Hydroxyphenylacetaldehyde-oxime
  unnamed reaction, rxn45684; dG'0 0.0 +/- 0.0 kcal/mol (eQuilibrator)
12. (Z)-4-Hydroxyphenylacetaldehyde-oxime => H2O + 4-Hydroxybenzyl cyanide
  RXN-12240.e, rxn22651
13. O2 + 4-Hydroxybenzyl cyanide + Reduced flavin <=> H2O + H+ + Flavin + (R)-4-hydroxymandelonitrile
  unnamed reaction, rxn42412

Name of this MetaCyc pathway: taxiphyllin biosynthesis
Classes: Cyanogenic Glucoside Biosynthesis; Nitrogen-Containing Glucoside Biosynthesis; Nitrogen-Containing Secondary Compound Biosynthesis; Secondary Metabolite Biosynthesis